Neoabietadiene (cpd08678) in ModelSEED biochemistry

formula C20H32, charge 0, mass 272.0; SMILES CC(C)=C1C=C2CC[C@H]3C(C)(C)CCC[C@]3(C)[C@H]2CC1; InChIKey MRRHSEMHYVQUFK-CMKODMSKSA-N

Synonyms: abieta-8(14),13(15)-diene

KEGG C11880; MetaCyc CPD-8696; ChEBI 29651

Formed in:
- Copalyl diphosphate => PPi + Neoabietadiene (rxn04177, EC 4.2.3.-, 4.2.3.32)
- Copalyl diphosphate => PPi + Neoabietadiene (rxn39684, EC 4.2.3.132)
Consumed in:
- Neoabietadiene => Neoabietol (rxn04226, EC 1.14.13.-)
- NADPH + O2 + H+ + Neoabietadiene => H2O + NADP + neoabietadienol (rxn24976, EC 1.14.13.-)